Type: small molecule
Organism: Homo sapiens

Curated causal relations that act on it:
PLCB1 (1-phosphatidylinositol 4,5-bisphosphate phosphodiesterase beta-1) up-regulates the quantity of [this small molecule] by chemical modification.
  Evidence (PMID 23880553; in vitro): Phospholipase C (PLC) enzymes convert phosphatidylinositol-4,5-bisphosphate into the second messengers diacylglycerol and inositol-1,4,5-triphosphate.

PLCE1 (1-phosphatidylinositol 4,5-bisphosphate phosphodiesterase epsilon-1) up-regulates [this small molecule] by chemical modification.
  Evidence (PMID 17251915; Homo sapiens): Typically galfas stimulates adenylyl cyclase and increases levels of cyclic amp (camp), whereas galfai inhibits adenylyl cyclase and lowers camp levels, and members of the galfaq family bind to and activate phospholipase c (plc), which cleaves phosphatidylinositol bisphosphate (pip2) into diacylglycerol and inositol triphosphate (ip3). The gbeta subunits and ggamma subunits function as a dimer to activate many molecules, including phospholipases, ion channels and lipid kinases.

PLCG1 (1-phosphatidylinositol 4,5-bisphosphate phosphodiesterase gamma-1) up-regulates [this small molecule] by chemical modification.
  Evidence (PMID 21918248; Homo sapiens): Phospholypase c is an enzyme which catalyzes the hydrolysis of phosphatidylinositol-4,5-biphosphate (p(4,5)p(2)) into second messangers inositol-1,4,5-triphosphate (ins(1,4,5)p3) and dag.

PLCG1 (1-phosphatidylinositol 4,5-bisphosphate phosphodiesterase gamma-1) up-regulates the quantity of [this small molecule] by chemical modification.
  Evidence (PMID 23140367; Homo sapiens): Phospholipase C (PLC) converts phosphatidylinositol 4,5-bisphosphate (PIP2) to inositol 1,4,5-trisphosphate (IP3) and diacylglycerol (DAG).

PLCG2 (1-phosphatidylinositol 4,5-bisphosphate phosphodiesterase gamma-2) up-regulates the quantity of [this small molecule] by chemical modification.
  Evidence (PMID 23000145; Homo sapiens): Upon stimulation with various immune receptors, PLCγ2 cleaves the membrane-bound phospholipid phosphatidyl inositol-4, 5-biphosphate (PIP2) into the second messenger molecules inositol-1,4,5-trisphosphate (IP3) and diacylglycerol (DAG).

1-phosphatidyl-1D-myo-inositol 4,5-bisphosphate (small molecule) up-regulates the quantity of [this small molecule] as its precursor.
  Evidence (PMID 23000145; Homo sapiens): Upon stimulation with various immune receptors, PLCγ2 cleaves the membrane-bound phospholipid phosphatidyl inositol-4, 5-biphosphate (PIP2) into the second messenger molecules inositol-1,4,5-trisphosphate (IP3) and diacylglycerol (DAG).

DAGLA (Diacylglycerol lipase-alpha) down-regulates the quantity of [this small molecule] by chemical modification.
  Evidence (PMID 26787883; Homo sapiens): Diacylglycerol lipases (DAGLα and DAGLβ) convert diacylglycerol to the endocannabinoid 2-arachidonoylglycerol.

DAGLB (Diacylglycerol lipase-beta) down-regulates the quantity of [this small molecule] by chemical modification.
  Evidence (PMID 26787883; Homo sapiens): Diacylglycerol lipases (DAGLα and DAGLβ) convert diacylglycerol to the endocannabinoid 2-arachidonoylglycerol.

Regulated entity: 1,2-diacyl-sn-glycerol
Identifier: CHEBI:17815